FAH (Homo sapiens): relations recorded in HumanCyc
These relations were computed from reaction records, so a cited paper may support only one of the underlying steps.

FAH catalyses a step that precedes the step catalysed by AACS [PMID 1998338, 2195095, 5027618, 7061490, 8364576, 11127930 and 4 more]; BDH1 [PMID 1639787, 1998338, 2195095]; BDH2 [PMID 1998338, 2195095, 16380372]; FH [PMID 409634, 1998338, 2195095]; OXCT1 [PMID 1998338, 2195095, 6016620].